Data on one enzyme class from the literature (BRENDA)
Reaction: ATP + oxalate + CoA = AMP + diphosphate + oxalyl-CoA
Natural substrates and products in Arabidopsis thaliana: ATP + oxalate + CoA -> AMP + diphosphate + oxalyl-CoA [Foster 2012]; ATP + oxalate + CoA -> AMP + diphosphate + oxalyl-CoA (oxalate is the specific substrate) [Fan 2016]
Substrates and products in Arabidopsis thaliana: ATP + oxalate + CoA -> AMP + diphosphate + oxalyl-CoA (specific for oxalate) [Foster 2012]; no activity with malonate, succinate, malate, acetate, formate, lactate, glycolate, glyoxylate, and glutarate [Foster 2012]
Cofactors in Arabidopsis thaliana: ATP [Foster 2012, Fan 2016]
Metals and ions in Arabidopsis thaliana: Mg2+ (required in form of Mg-ATP) [Fan 2016]
KM in Arabidopsis thaliana: 0.149 mM for oxalate (pH 8.0, temperature not specified in the publication) [Foster 2012]; 0.04215 mM for oxalate (pH and temperature not specified in the publication) [Fan 2016]
Function in Arabidopsis thaliana: malfunction (aae3 null mutants show increased soluble and insoluble oxalate contents compared to the wild-type enzyme, loss of AAE3 interferes with seed development affecting the integrity and function of the seed coat, phenotype, overview) [Foster 2012]; metabolism (the enzyme catalyzes the first step in oxalate degradation) [Foster 2012]; physiological function (oxalyl-CoA synthetase is required for oxalate degradation, for normal seed development, and for defense against an oxalate-producing fungal pathogen, e.g. the fungus Sclerotinia sclerotiorum) [Foster 2012]; physiological function (enzyme-dependent degradation of oxalate is important for normal seed development and for defense against oxalate-producing fungal pathogens) [Fan 2016]
Localisation in Arabidopsis thaliana: cytoplasm [Foster 2012]
Source tissue in Arabidopsis thaliana: leaf [Foster 2012]
Variants in Arabidopsis thaliana: aae3-1 and aae3-2 are null mutants are deficient in oxalyl-CoA synthetase [Foster 2012]; H214A (the mutant shows strongly reduced activity compared to the wild type enzyme) [Fan 2016]; H319A (the mutant shows strongly reduced activity compared to the wild type enzyme) [Fan 2016]; K500A (the mutant shows strongly reduced activity compared to the wild type enzyme) [Fan 2016]; R409A (the mutant shows strongly reduced activity compared to the wild type enzyme) [Fan 2016]; S289A (the mutant shows strongly reduced activity compared to the wild type enzyme) [Fan 2016]
pH optimum in Arabidopsis thaliana: 8 [Foster 2012]
pH range in Arabidopsis thaliana: 5-10 (activity range, profile overview) [Foster 2012]
Crystal structure in Arabidopsis thaliana: apo, ATP-bound, as well as oxalate- and AMP-bound enzyme states, hanging drop vapor diffusion method, using [Fan 2016]
Cloning in Arabidopsis thaliana: expression of GFP-tagged enzyme in onion epidermal cell cytoplasm using the constitutive 35S promoter, and from binary construct, transfected into Agrobacterium tumefaciens, GFP-tagged enzyme is transiently expressed in Nicotiana benthamiana leaf cytoplasm [Foster 2012]
Natural substrates and products in Oryza sativa: ATP + oxalate + CoA -> AMP + diphosphate + oxalyl-CoA (the enzyme is highly specific for oxalate) [Peng 2017]
Substrates and products in Oryza sativa: no activity with malonate, succinate, malate, acetate, formate, lactate, glycolate, and glyoxylate [Peng 2017]
Cofactors in Oryza sativa: ATP [Peng 2017]
Inhibitors (-) in Oryza sativa: 1-ethyl-3-(3-dimethylaminopropyl)carbodiimide (almost complete inhibition at 5 mM) [Peng 2017]; 5,5'-dithiobis-(2-nitrobenzoic acid) (less than 10% residual activity at 0.1 mM) [Peng 2017]; N-ethylmaleimide (complete inhibition in Tris-HCl at 0.1 mM) [Peng 2017]
KM in Oryza sativa: 1.73 mM for oxalate (wild type enzyme, at pH 7.5 and 37°C) [Peng 2017]; 2.62 mM for oxalate (mutant enzyme C473G, at pH 7.5 and 37°C) [Peng 2017]; 3.82 mM for oxalate (mutant enzyme C219G, at pH 7.5 and 37°C) [Peng 2017]; 4.64 mM for oxalate (mutant enzyme C363G, at pH 7.5 and 37°C) [Peng 2017]; 44.5 mM for oxalate (mutant enzyme C454G, at pH 7.5 and 37°C) [Peng 2017]
Function in Oryza sativa: metabolism (the enzyme is involved in oxalate catabolism) [Peng 2017]
Localisation in Oryza sativa: cytosol [Peng 2017]
Source tissue in Oryza sativa: leaf epidermis [Peng 2017]
Variants in Oryza sativa: C219G (the mutant shows 5.6% activity compared to the wild type enzyme) [Peng 2017]; C287G (the mutant shows 25.4% activity compared to the wild type enzyme) [Peng 2017]; C363G (the mutant shows 7.2% activity compared to the wild type enzyme) [Peng 2017]; C454G (the mutant shows 44.5% activity compared to the wild type enzyme) [Peng 2017]; C473G (the mutant shows 42.9% activity compared to the wild type enzyme) [Peng 2017]
pH optimum in Oryza sativa: 7.5 [Peng 2017]
Cloning in Oryza sativa: expressed in Escherichia coli BL21(DE3) cells [Peng 2017]
Purification in Oryza sativa: nickel chelating affinity column chromatography [Peng 2017]
Substrates and products in Pisum sativum: ATP + oxalate + CoA -> AMP + diphosphate + oxalyl-CoA (highly specific for oxalate) [Giovanelli 1966]; CTP + oxalate + CoA -> CMP + diphosphate + oxalyl-CoA (at 15% the activity relative to ATP) [Giovanelli 1966]; GTP + oxalate + CoA -> GMP + diphosphate + oxalyl-CoA (at 6% of the activity relative to ATP) [Giovanelli 1966]; enzyme catalyzes oxalate-dependent and CoA-independent ATP-diphosphate exchange [Giovanelli 1966]; UTP + oxalate + CoA -> UMP + diphosphate + oxalyl-CoA (at 21% the activity relative to ATP) [Giovanelli 1966]
Metals and ions in Pisum sativum: Mg2+ (required) [Giovanelli 1966]
Inhibitors (-) in Pisum sativum: hydroxylamine (inhibition of ATP-diphosphate exchange) [Giovanelli 1966]; MgCl2 (high concentrations cause a marked inhibition of ATP-diphosphate exchange) [Giovanelli 1966]; NaF (slight inhibition of ATP-diphosphate exchange) [Giovanelli 1966]; oxalate (high concentrations cause a slight inhibition of ATP-diphosphate exchange) [Giovanelli 1966]; PCMB (inhibition of ATP-diphosphate exchange. Reversal of inhibition by GSH or cysteine) [Giovanelli 1966]
KM in Pisum sativum: 0.1 mM for CoA [Giovanelli 1966]; 2 mM for oxalate [Giovanelli 1966]; 4 mM for ATP [Giovanelli 1966]
Source tissue in Pisum sativum: seedling [Adsule 1977]; seed [Giovanelli 1966]
pH optimum in Pisum sativum: 7.4 (ATP-diphosphate exchange) [Giovanelli 1966]
pH range in Pisum sativum: 6.3-8.6 (6.3: about 60% of maximal activity, 8.6: about 50% of maximal activity, ATP-diphosphate exchange) [Giovanelli 1966]
Natural substrates and products in Vigna umbellata: ATP + oxalate + CoA -> AMP + diphosphate + oxalyl-CoA (oxalate is the specific substrate) [Lou 2016]
Substrates and products in Vigna umbellata: no activity with malonate, succinate, malate, formate, acetate, lactate, glycolate, and glutarate [Lou 2016]
Cofactors in Vigna umbellata: ATP [Lou 2016]
KM in Vigna umbellata: 0.121 mM for oxalate (at pH 4.5 and 25°C) [Lou 2016]
Function in Vigna umbellata: physiological function (the enzyme is involved in aluminum tolerance) [Lou 2016]
Expression in Vigna umbellata: up-regulated (exogenous application of oxalate results in enzyme expression induction. Enzyme expression in rice bean root tips is enhanced greatly by aluminium stress (0.025-0.05 mM)) [Lou 2016]
Localisation in Vigna umbellata: cytoplasm [Lou 2016]; nucleus [Lou 2016]; soluble [Lou 2016]
Source tissue in Vigna umbellata: root (root tip) [Lou 2016]
Subunits in Vigna umbellata: x * 65000, SDS-PAGE [Lou 2016]
Purification in Vigna umbellata: HisTrap column chromatography [Lou 2016]
Natural substrates and products in Saccharomyces cerevisiae: ATP + oxalate + CoA -> AMP + diphosphate + oxalyl-CoA [Foster 2014]
Cofactors in Saccharomyces cerevisiae: ATP [Foster 2014]
KM in Saccharomyces cerevisiae: Michaelis-Menten kinetics [Foster 2014]; 0.02 mM for oxalate (pH 7.5, temperature not specified in the publication) [Foster 2014]
Function in Saccharomyces cerevisiae: malfunction (a Scaae3 deletion mutant strain shows highly reduced oxalate degradation activity decreasing recovery from exposure to oxalate, e.g. by exposure to oxalate-secreting microbes, and to oxidative stress, e.g. by H2O2) [Foster 2014]; physiological function (the enzyme catalyzes the first step in a pathway of oxalate degradation to protect the cell against the harmful effects of oxalate derived from an endogenous process or an environmental source) [Foster 2014]
Expression in Saccharomyces cerevisiae: up-regulated (oxalate induced the enzyme, quantitative RT-PCR reveals that ScAAE3 transcript levels are induced within min of exposure peaking at about 1 h before declining back to steady state levels) [Foster 2014]
pH optimum in Saccharomyces cerevisiae: 7.5 [Foster 2014]
pH range in Saccharomyces cerevisiae: 6-10 (activity range, profile overview) [Foster 2014]
Cloning in Saccharomyces cerevisiae: gene YBR222C, expression of His-tagged enzyme in Escherichia coli strain BLR(DE3) [Foster 2014]
Purification in Saccharomyces cerevisiae: recombinant His-tagged enzyme from Escherichia coli strain BLR(DE3) by nickel affinity chromatography to over 90% purity [Foster 2014]
Natural substrates and products in Medicago truncatula: ATP + oxalate + CoA -> AMP + diphosphate + oxalyl-CoA [Foster 2016]
Cofactors in Medicago truncatula: ATP [Foster 2016]
KM in Medicago truncatula: 0.081 mM for oxalate (at pH 8.0, temperature not specified in the publication) [Foster 2016]
Function in Medicago truncatula: malfunction (reduction of enzyme expression increases susceptibility of Medicago truncatula to the oxalate-secreting fungal pathogen Sclerotinia sclerotiorum and results in the accumulation of druse crystals of calcium oxalate) [Foster 2016]
Localisation in Medicago truncatula: cytosol [Foster 2016]
Source tissue in Medicago truncatula: leaf [Foster 2016]
Subunits in Medicago truncatula: x * 50000, SDS-PAGE [Foster 2016]
pH optimum in Medicago truncatula: 8 [Foster 2016]
Cloning in Medicago truncatula: expressed in Escherichia coli BLR(DE3) cells and Nicotiana tabacum leaves [Foster 2016]
Purification in Medicago truncatula: Ni-NTA column chromatography and Sephadex G-25 gel filtration [Foster 2016]
Natural substrates and products in Lathyrus sativus: ATP + oxalate + CoA -> ? (key enzyme in the biosynthesis of beta-oxalyl amino alanine) [Sehgal 1992]
Substrates and products in Lathyrus sativus: ATP + oxalate + CoA -> AMP + diphosphate + oxalyl-CoA [Sehgal 1992]
Metals and ions in Lathyrus sativus: Mg2+ (required) [Sehgal 1992]
Source tissue in Lathyrus sativus: seedling [Adsule 1977]; seedling (three days old) [Sehgal 1992]
Purification in Lathyrus sativus: 3 enzyme forms: OCS-1, OCS-2 and OCS-3 [Sehgal 1992]
Natural substrates and products in Lathyrus sativus P-24: ATP + oxalate + CoA -> ? (key enzyme in the biosynthesis of beta-oxalyl amino alanine) [Sehgal 1992]
Substrates and products in Lathyrus sativus P-24: ATP + oxalate + CoA -> AMP + diphosphate + oxalyl-CoA [Sehgal 1992]
Source tissue in Cajanus indicus / Glycine max / Vigna radiata var. radiata / Vigna unguiculata subsp. unguiculata: seedling [Adsule 1977]
Source tissue in Cicer arietinum: seedling [Adsule 1977]
Source tissue in Lens sp.: seedling [Adsule 1977]
Source tissue in Lupinus sp. / Pumpkin / Triticum aestivum: seed [Giovanelli 1966]
Natural substrates and products in Saccharomyces cerevisiae BY4741: ATP + oxalate + CoA -> AMP + diphosphate + oxalyl-CoA [Foster 2014]

Enzyme: EC 6.2.1.8: oxalate-CoA ligase.
Class: Ligases > Forming carbon-sulfur bonds > Acid-thiol ligases
Synonyms: AAE3, acyl-activating enzyme 3, acyl-activating enzyme3, OCS, Oxalate:CoA ligase (AMP), Oxalyl CoA synthetase, Oxalyl coenzyme A synthetase, Oxalyl-CoA synthetase, ScAAE3, Synthetase, oxalyl coenzyme A
KEGG pathways: Glyoxylate and dicarboxylate metabolism
MetaCyc pathways: oxalate degradation VI
Protein in Arabidopsis thaliana: AAE3 (Q9SMT7) [Foster 2012, Fan 2016]
Names used in Arabidopsis thaliana: AAE3 [Foster 2012]; acyl-activating enzyme3 [Foster 2012]; Oxalyl-CoA synthetase [Foster 2012, Fan 2016]; AAE3 (acyl-activating enzyme3, gene name) [Fan 2016]
Protein in Oryza sativa: cultivar Zhonghua 11 [Peng 2017]
Names used in Oryza sativa: AAE3 [Peng 2017]; OCS [Peng 2017]; Oxalyl-CoA synthetase [Peng 2017]
Protein in Pisum sativum: studied in [Adsule 1977]; L. var. Telephone [Giovanelli 1966]
Protein in Vigna umbellata: A0A1C9HM85 [Lou 2016]
Names used in Vigna umbellata: AAE3 [Lou 2016]; acyl activating enzyme3 [Lou 2016]; Oxalyl-CoA synthetase [Lou 2016]
Protein in Saccharomyces cerevisiae: PCS60 (P38137) (gene YBR222C) [Foster 2014]
Names used in Saccharomyces cerevisiae: acyl-activating enzyme 3 [Foster 2014]; Oxalyl-CoA synthetase [Foster 2014]; ScAAE3 [Foster 2014]
Protein in Medicago truncatula: ecotype R108 [Foster 2016]
Names used in Medicago truncatula: AAE3 [Foster 2016]; Oxalyl-CoA synthetase [Foster 2016]
Protein in Lathyrus sativus: studied in [Adsule 1977, Sehgal 1992]
Protein in Lathyrus sativus P-24: studied in [Sehgal 1992]
Protein in Cajanus indicus / Glycine max / Vigna radiata var. radiata / Vigna unguiculata subsp. unguiculata: studied in [Adsule 1977]
Protein in Cicer arietinum: chick-pea [Adsule 1977]
Protein in Lens sp.: lentil [Adsule 1977]
Protein in Lupinus sp. / Pumpkin / Triticum aestivum: studied in [Giovanelli 1966]
Protein in Saccharomyces cerevisiae BY4741: PCS60 (P38137) (gene YBR222C) [Foster 2014]

References:
[Adsule 1977] Adsule, R.N.; Barat, G.K. Occurrence of oxalyl-CoA synthetase in Indian pulses (1977), Experientia, 33, 416-417.
[Sehgal 1992] Sehgal, D.; Santha, I.M.; Mehta, S.L. Purification of oxalyl CoA synthetase enzyme from Lathyrus sativus and raising of antibodies (1992), J. Plant Biochem. Biotechnol., 1, 97-100.
[Giovanelli 1966] Giovanelli, J. Oxalyl-coenzyme A synthetase from pea seed (1966), Biochim. Biophys. Acta, 118, 124-143.
[Foster 2014] Foster, J.; Nakata, P.A. An oxalyl-CoA synthetase is important for oxalate metabolism in Saccharomyces cerevisiae (2014), FEBS Lett., 588, 160-166.
[Foster 2012] Foster, J.; Kim, H.U.; Nakata, P.A.; Browse, J. A previously unknown oxalyl-CoA synthetase is important for oxalate catabolism in Arabidopsis (2012), Plant Cell, 24, 1217-1229.
[Fan 2016] Fan, M.; Xiao, Y.; Li, M.; Chang, W. Crystal structures of Arabidopsis thaliana oxalyl-CoA synthetase essential for oxalate degradation (2016), Mol. Plant, 9, 1349-1352 .
[Peng 2017] Peng, C.; Liang, X.; Liu, E.E.; Zhang, J.J.; Peng, X.X. The oxalyl-CoA synthetase-regulated oxalate and its distinct effects on resistance to bacterial blight and aluminium toxicity in rice (2017), Plant Biol., 19, 345-353 .
[Lou 2016] Lou, H.Q.; Fan, W.; Xu, J.M.; Gong, Y.L.; Jin, J.F.; Chen, W.W.; Liu, L.Y.; Hai, M.R.; Yang, J.L.; Zheng, S.J. An oxalyl-CoA synthetase is involved in oxalate degradation and aluminum tolerance (2016), Plant Physiol., 172, 1679-1690 .
[Foster 2016] Foster, J.; Luo, B.; Nakata, P.A. An oxalyl-CoA dependent pathway of oxalate catabolism plays a role in regulating calcium oxalate crystal accumulation and defending against oxalate-secreting phytopathogens in Medicago truncatula (2016), PLoS ONE, 11, e0149850 .